# hsa-miR-6087

Organism: Mus musculus
Source: miRTarBase
Content: experimentally tested microRNA to target interactions; genes are those of the organism named

Weak evidence from HITS-CLIP聽, PMID 24038734 (1):
- Srsf1 (serine and arginine-rich splicing factor 1)
